Fbxo6 (MGI:MGI:1354743)
Organism: Mus musculus
Type: Gene Ontology causal activity model

Annotated activities:
- Fbxo6 has carbohydrate binding [PMID 12939278]
- Fbxo6 acts causally upstream of or within glycoprotein catabolic process [PMID 15723043]
- Fbxo6 has protein binding; input Vcp [PMID 15723043]
Other statements:
- Fbxo6 (contributes to ubiquitin protein ligase activity) [PMID 12939278]